Reaction: prosolanapyrone III + H2O2 = prosolanapyrone II + O2
Mass and charge balanced.

The same reaction in each source database:
- KEGG: Prosolanapyrone II + Oxygen <=> Prosolanapyrone III + Hydrogen peroxide
- MetaCyc: prosolanapyrone II + dioxygen => prosolanapyrone III + hydrogen peroxide
- Rhea: prosolanapyrone II + O2 = prosolanapyrone III + H2O2
- ModelSEED: O2 + Prosolanapyrone II = H2O2 + Prosolanapyrone III

Names: prosolanapyrone-II:oxygen 3'-oxidoreductase; R09807; SPS (ambiguous); Sol5 (ambiguous); prosolanapyrone II oxidase; prosolanapyrone-II oxidase; solanapyrone synthase (bifunctional enzyme: prosolanapyrone II oxidase/prosolanapyrone III cycloisomerase)
EC numbers: 1.1.3.42 (prosolanapyrone-II oxidase)
Source identifiers: KEGG R09807, MetaCyc RXN-12674, Rhea 31679, ModelSEED rxn16648
MetaNetX MNXR113210
